Relations of Homo sapiens EPS8 in Comparative Toxicogenomics Database, through Pathway Commons
Gene-to-gene relations here were derived automatically, often by joining two papers through a shared chemical. They need not mean that one gene acts on the other.

EPS8 has its expression controlled by INS [PMID 28628672]; TGFB1 [PMID 30165855].
EPS8 is affected by (-)-epigallocatechin 3-gallate [PMID 22079256]; 17beta-estradiol [PMID 30165855]; 2,3,7,8-tetrachlorodibenzodioxine [PMID 20106945, 21632981, 34747641]; 3-isobutyl-1-methyl-7H-xanthine [PMID 28628672]; 4,4'-sulfonyldiphenol [PMID 28628672, 31601247]; 4-hydroxynon-2-enal [PMID 12419474]; Bisphenol B [PMID 34186270]; CGP 52608 [PMID 28238834]; FR900359 [PMID 37730182]; N-methyl-4-phenylpyridinium; U0126 [PMID 12710931]; acrolein [PMID 32699268]; acrylamide [PMID 32763439]; afimoxifene [PMID 21233418]; aflatoxin B1 [PMID 27153756]; all-trans-retinoic acid [PMID 23830798, 33167477]; alpha-pinene [PMID 32699268]; benzatropine [PMID 34122009]; benzo[a]pyrene [PMID 27901495, 33278487]; benzo[a]pyrene diol epoxide I [PMID 19150397]; bisphenol A [PMID 24532171]; bisphenol F [PMID 28628672, 34186270]; caffeine [PMID 35688186]; clothianidin [PMID 29044138]; colforsin daropate hydrochloride [PMID 15313392, 15967414].
EPS8 is affected by copper(II) sulfate [PMID 19549813]; cyclosporin A [PMID 20106945]; dexamethasone [PMID 25047013, 28628672]; disodium selenite [PMID 18175754]; doxorubicin [PMID 29803840]; estrogen [PMID 21233418]; ethyl methanesulfonate [PMID 23649840]; fonofos [PMID 22847954]; formaldehyde [PMID 23649840]; fulvestrant [PMID 31601247]; hydrogen peroxide [PMID 20044591]; hydroquinone O-beta-D-glucopyranoside [PMID 17103032]; indometacin [PMID 28628672]; ivermectin [PMID 32959892]; leflunomide [PMID 28988120]; methyl methanesulfonate [PMID 23649840]; ozone [PMID 32699268]; paracetamol [PMID 22230336]; parathion [PMID 22847954]; phenobarbital [PMID 19159669]; potassium chromate [PMID 22079256]; quercetin [PMID 21632981]; silicon dioxide [PMID 25895662]; terbufos [PMID 22847954]; trichostatin A [PMID 15901671, 24935251].
EPS8 is affected by urethane [PMID 28818685]; valproic acid [PMID 15901671, 17292431, 19101580, 23179753, 24935251, 25979313 and 2 more]; volatile organic compound [PMID 32699268].
EPS8 is in a complex with RORA.